Relations of Homo sapiens RPE65 in Comparative Toxicogenomics Database, through Pathway Commons
Gene-to-gene relations here were derived automatically, often by joining two papers through a shared chemical. They need not mean that one gene acts on the other.

RPE65 catalyses a step that follows the step catalysed by LRAT [PMID 9920938, 15186777, 15314061, 16828753, 18316031, 19049981 and 3 more]; RBP1 [PMID 16150442, 16828753]; STRA6 [PMID 16828753, 18316031].
RPE65 changes the state of ALB [PMID 16026160, 16150724, 16828753, 17184834, 17217919, 17868371]; ALDH1A1 [PMID 16026160, 16828753, 17868371, 23220587]; APOD [PMID 16150724, 16461020]; FN1 [PMID 16150724, 17225872]; PARP1 [PMID 16026160, 16828753, 17868371, 25331497]; PTGDS [PMID 16150724, 16461020]; PTK2 [PMID 16026160, 16150724, 16531423, 16828753, 17618090, 17868371 and 2 more]; RBP1 [PMID 16026160, 16828753, 17868371]; RBP4 [PMID 16150724, 16461020, 16762690, 18316031, 21591606]; TTR [PMID 16150724, 21591606].
RPE65 controls consumption of all-trans-retinol [PMID 16828753].
RPE65 controls production of all-trans-retinal [PMID 16026160, 16828753, 17868371]; all-trans-retinol [PMID 16150724].
RPE65 is affected by Arsenic [PMID 25304211, 36861143]; all-trans-retinoic acid [PMID 12910240, 28689802]; benzo[a]pyrene [PMID 22316170]; methylmercury chloride [PMID 28001369].